Pathway figure: Schematic of the ERBB(EGFR)/KRAS/BRAF/MAPK signaling axis, and its connection with the PI3 Kinase pathway
Paper: Genetics and Genetic Biomarkers in Sporadic Colorectal Cancer. John M. Carethers, et al. Gastroenterology. ;149(5):1177-1190.e3. PMC4589489, F3
Automatic matches of the figure's words to Homo sapiens gene names (unchecked): EGFR, PTEN, PDPK1, MTOR

Caption: (A) Schematic of the ERBB(EGFR)/KRAS/BRAF/MAPK signaling axis, and its connection with the PI3 Kinase pathway. Common sites for mutation in sporadic CRC are indicated. (B) COX and 15-PGDH reciprocal relationship. In sporadic CRCs, Cox-2 is elevated and 15-PGDH is diminished, increasing PGE2 levels that can mediate increased proliferation and angiogenesis. By blocking Cox-2 pharmacologically, and/or selecting patients with high expression of 15-PDGH, levels of PGE2 can be diminished which can help prevent both primary and recurrent CRC.
